One subsystem of Szappanos2011_GeneticInteractionNetwork_YeastMetabolism (BioModels MODEL1107190000), a genome-scale metabolic model of Saccharomyces cerevisiae: 26 reactions and 21 genes.

1. 4 amino 4 deoxychorismate synthase, EC 2.6.1.85
   chorismate + L Glutamine -> 4 amino 4 deoxychorismate + L Glutamate  (cytosol)
   Genes: ABZ1

2. 4 aminobenzoate synthase, EC 4.1.3.38
   4 amino 4 deoxychorismate -> 4 Aminobenzoate + H + Pyruvate  (cytosol)
   Genes: ABZ2

3. dihydrofolate synthase, EC 6.3.2.12
   ATP + Dihydropteroate + L Glutamate -> ADP + 7 8 Dihydrofolate + H + Phosphate  (cytosol)

4. dihydrofolate reductase irreversible, EC 1.5.1.3
   7 8 Dihydrofolate + H + Nicotinamide adenine dinucleotide phosphate reduced -> Nicotinamide adenine dinucleotide phosphate + 5 6 7 8 Tetrahydrofolate  (cytosol)
   Genes: DFR1

5. formate tetrahydrofolate ligase, EC 6.3.4.3
   ATP + Formate + 5 6 7 8 Tetrahydrofolate -> 10 Formyltetrahydrofolate + ADP + Phosphate  (cytosol)
   Genes: ADE3

6. methenyltetrahydrofolate cyclohydrolase, EC 3.5.4.9
   H2O + 5 10 Methenyltetrahydrofolate <-> 10 Formyltetrahydrofolate + H  (cytosol)
   Genes: ADE3

7. TetrahydrofolateL glutamate gamma ligase ADP forming, EC 6.3.2.17
   ATP + L Glutamate + 5 6 7 8 Tetrahydrofolate <-> ADP + H + Phosphate + Tetrahydrofolyl Glu 2  (cytosol)
   Genes: RMA1 or MET7 or FOL3

8. dihydrofolate reductase mitochondrial, EC 1.5.1.3
   7 8 Dihydrofolate + H + Nicotinamide adenine dinucleotide phosphate reduced -> Nicotinamide adenine dinucleotide phosphate + 5 6 7 8 Tetrahydrofolate  (mitochondria)
   Genes: DFR1

9. formate tetrahydrofolate ligase mitochondrial irreversible, EC 6.3.4.3
   ATP + Formate + 5 6 7 8 Tetrahydrofolate -> 10 Formyltetrahydrofolate + ADP + Phosphate  (mitochondria)
   Genes: MIS1

10. methenyltetrahydrifikate cyclohydrolase mitochondrial, EC 3.5.4.9
   H2O + 5 10 Methenyltetrahydrofolate <-> 10 Formyltetrahydrofolate + H  (mitochondria)
   Genes: MIS1

11. dihydroneopterin aldolase, EC 4.1.2.25
   Dihydroneopterin -> 2 Amino 4 hydroxy 6 hydroxymethyl 7 8 dihydropteridine + Glycolaldehyde + H  (mitochondria)
   Genes: FOL1

12. dihydropteroate synthase mitochondrial, EC 2.5.1.15
   2 Amino 4 hydroxy 6 hydroxymethyl 7 8 dihydropteridine + 4 Aminobenzoate -> Dihydropteroate + H2O  (mitochondria)
   Genes: FOL1

13. 2 amino 4 hydroxy 6 hydroxymethyldihydropteridine diphosphokinase mitochondrial, EC 2.7.6.3
   2 Amino 4 hydroxy 6 hydroxymethyl 7 8 dihydropteridine + ATP -> 2 Amino 4 hydroxy 6 hydroxymethyl 7 8 dihydropteridine diphosphate + AMP + H  (mitochondria)
   Genes: FOL1

14. dihydropteroate synthase mitochondrial, EC 2.5.1.15
   2 Amino 4 hydroxy 6 hydroxymethyl 7 8 dihydropteridine diphosphate + 4 Aminobenzoate -> Dihydropteroate + Diphosphate  (mitochondria)
   Genes: FOL1

15. 5 formethyltetrahydrofolate cyclo ligase, EC 6.3.3.2
   5 Formyltetrahydrofolate + ATP -> ADP + 5 10 Methenyltetrahydrofolate + Phosphate  (cytosol)
   Genes: FAU1

16. methylenetetrahydrofolate dehydrogenase NADP, EC 1.5.1.5
   5 10 Methylenetetrahydrofolate + Nicotinamide adenine dinucleotide phosphate <-> 5 10 Methenyltetrahydrofolate + Nicotinamide adenine dinucleotide phosphate reduced  (cytosol)
   Genes: ADE3

17. 5 Formyltetrahydrofolate10 Formyltetrahydrofolate isomerase
   5 Formyltetrahydrofolate + ATP + H2O -> 10 Formyltetrahydrofolate + ADP + H + Phosphate  (cytosol)

18. GTP cyclohydrolase I, EC 3.5.4.16
   GTP + H2O -> 2 Amino 4 hydroxy 6 erythro 1 2 3 trihydroxypropyl dihydropteridine triphosphate + Formate + H  (cytosol)
   Genes: FOL2

19. alkaline phosphatase Dihydroneopterin, EC 3.1.3.1
   2 Amino 4 hydroxy 6 erythro 1 2 3 trihydroxypropyl dihydropteridine triphosphate + 3 H2O -> Dihydroneopterin + 2 H + 3 Phosphate  (cytosol)
   Genes: PHO8

20. Dihydroneopterin triphosphate pyrophosphatase, EC 3.6.1.67
   2 Amino 4 hydroxy 6 erythro 1 2 3 trihydroxypropyl dihydropteridine triphosphate + H2O -> Dihydroneopterin monophosphate + H + Diphosphate  (cytosol)

21. Dihydroneopterin monophosphate dephosphorylase, EC 3.6.1, 3.6.1.-
   Dihydroneopterin monophosphate + H2O -> Dihydroneopterin + Phosphate  (cytosol)
   Genes: GET3

22. methylenetetrahydrofolate dehydrogenase NAD, EC 1.5.1.5
   5 10 Methylenetetrahydrofolate + Nicotinamide adenine dinucleotide -> 5 10 Methenyltetrahydrofolate + Nicotinamide adenine dinucleotide reduced  (cytosol)
   Genes: MTD1

23. methylenetetrahydrofolate dehydrogenase NADP mitochondrial, EC 1.5.1.5
   5 10 Methylenetetrahydrofolate + Nicotinamide adenine dinucleotide phosphate <-> 5 10 Methenyltetrahydrofolate + Nicotinamide adenine dinucleotide phosphate reduced  (mitochondria)
   Genes: MIS1

24. tetrahydrofolate aminomethyltransferase mitochondrial, EC 2.1.2.10
   H2O + 5 10 Methenyltetrahydrofolate -> 5 Formyltetrahydrofolate + H  (mitochondria)
   Genes: GCV1 and GCV2 and GCV3 and (PDB1 and PDA1)

25. 5 formethyltetrahydrofolate cyclo ligase mitochondrial, EC 6.3.3.2
   5 Formyltetrahydrofolate + ATP -> ADP + 5 10 Methenyltetrahydrofolate + Phosphate  (mitochondria)

26. 5 10 methylenetetrahydrofolatereductase NADPH, EC 1.5.1.20
   2 H + 5 10 Methylenetetrahydrofolate + Nicotinamide adenine dinucleotide phosphate reduced -> 5 Methyltetrahydrofolate + Nicotinamide adenine dinucleotide phosphate  (cytosol)
   Genes: MET12 or MET13

Genes: ABZ2, ABZ1, PHO8, DFR1, FOL1, GET3, FAU1, ADE3, MIS1, FOL2, MTD1, MET12, MET13, GCV1, GCV2, GCV3, PDB1, PDA1, RMA1, MET7, FOL3

Subsystem: Folate Metabolism